Regulated operon: aprX
Organism: Bacillus subtilis 168
Source: DBTBS 4.1

Genes
Genes Synonyms Direction Genome position Function COG ID
aprX
- 1861384..1862712 COG1404O

Operon evidence: Genome analysis
Reference:

Promoters

Binding factor Regulation Location Absolute position Binding seq.(cis-element) Experimental evidence
LexA Negative -157:-134 1862873..1862896 TAATACGAACAAACGTTCTTTTTC Au N, et al. (2005): GS AR DB
SigA Promoter -37:+12 1862727..1862775 ACTTACCAAACCTATCATCTGTTCATAGAGTATACAGAGAACCTTATAA Valbuzzi A, et al. (1999): PE DP RG

Terminator

Terminator sequence Absolute position Position from stop codon Free energy [kcal/mol] Downstream of
TTCCCGGCCAATAAACATCATCAAAAGCCGGCAATTCTCTCTCAGCAGAACTGCCGGTTTTTTCGTTTGAAT
                           >>>>>>>>>>>>>   <<<<<<<<<<<<<<
1861341..1861370
14..43
-16.9
aprX
